Organism: Streptococcus uberis (strain ATCC BAA-854 / 0140J)

Sub-pathway: D-ribose 5-phosphate from beta-D-ribopyranose
Step 1 of 2: D-ribose pyranase, gene rbsD (SUB1310), UniProt B9DUX3, EC 5.4.99.62
  beta-D-ribopyranose = beta-D-ribofuranose [RHEA:25432]
  Location: Cytoplasm
  Function: Catalyzes the interconversion of beta-pyran and beta-furan forms of D-ribose.
  Evidence for the pathway: by sequence model

Pathway: D-ribose degradation (carbohydrate metabolism) in Streptococcus uberis (strain ATCC BAA-854 / 0140J).
